Pathway figure: A, the bafilomycin biosynthetic gene cluster (baf) of S
Paper: Complete elucidation of the late steps of bafilomycin biosynthesis in Streptomyces lohii. Zhong Li, et al. J Biol Chem. 2017 Apr 28;292(17):7095-7104. PMC5409476, F1

Caption: A, the bafilomycin biosynthetic gene cluster (baf) of S. lohii (red, PKS and TEII genes responsible for 1 formation; blue, tailoring enzyme genes; magenta, the genes for synthesis of the methoxymalonyl-CoA extender unit; green, regulatory genes). B, the adenylation of fumarate by Orf3. C, the biosynthesis of C5N by BafX and BafZ. D, the post-PKS tailoring steps in bafilomycin biosynthetic pathway.
